Complex: AR-RANBP9 complex
Species: Homo sapiens
Database: CORUM
Description: RanBP9 interacts directly with the androgen receptor (AR) N-terminal domain and DNA-binding-domain in the presence of ligand and enhances androgen-dependent transcription by the androgen receptor (AR).
Synonyms: AR-RANBPM complex
Functions: nucleus; response to testosterone; positive regulation of DNA-templated transcription; cellular response to steroid hormone stimulus
Drugs: Using luciferase reporter gene experiments in PC3 cells, it was shown that (the non-FDA approved drug) Metribolone (R1881) increases the activity of the AR-RANBP9 complex (PMID: 12361945).
Cell line: LNCaP cells
Purification: two hybrid; gst pull down
Reference: PMID 12361945

Subunits (2):
- AR (androgen receptor): Androgen receptor
- RANBP9 (RAN binding protein 9): Ran-binding protein 9
